Relations of Homo sapiens ZBTB46-AS1 in Comparative Toxicogenomics Database, through Pathway Commons

ZBTB46-AS1 is affected by paracetamol [PMID 26690555].